Organism: Homo sapiens
Source: HPA subcellular, main location

Members (6):
CAPZA3, CCIN, CD300LG, CYLC1, CYLC2, GZMB

Category: Calyx